Organism: Homo sapiens
Source: Surfaceome, functional category of intercellular communication

Members (90):
1. ACE, ACP4, ADAM10, ADAM11, ADAM12, ADAM17, ADAM18, ADAM19, ADAM2, ADAM20, ADAM21, ADAM22, ADAM23, ADAM28, ADAM29, ADAM32, ADAM33, ADAM7, ADAM8, ADAM9, ADCY2, ADCY3, ADCY5, ADCY6, ADCY7, ADCY9, ANPEP, ART3, BACE1, BACE2, CA12, CA14, CA4, CALHM2, CALHM5, CD38, CORIN, CPD, CPM, CYBB, DPEP1, DPEP2, DPEP3, DUOX1, DUOX2, ECE1, ENPEP, ENPP1, ENPP4, ENPP5
2. ENTPD1, ENTPD3, ERVK-7, FOLH1, KEL, KL, LCT, LNPEP, MANSC1, MEP1A, MEP1B, MME, MMEL1, MMP14, MMP16, NT5E, PHEX, PLPP1, PLPP2, PLPP3, PLPPR1, PLPPR4, PLPPR5, QSOX2, RHBDL2, SPAM1, TMPRSS11B, TMPRSS11D, TMPRSS11E, TMPRSS13, TMPRSS15, TMPRSS5, TMPRSS6, TPO, TRHDE, TYR, UGT8, ZDHHC11, ZDHHC11B, ZDHHC5

Category: cell surface enzyme